LINC01535 (Homo sapiens): relations recorded in Comparative Toxicogenomics Database

LINC01535 is affected by 4,4'-sulfonyldiphenol [PMID 30616060].